Enzyme: Deleted entry
EC 3.1.1.62
